Organism: Pseudomonas aeruginosa PAO1
Location: Cytoplasmic
General function: phenazine biosynthetic process
Specific function: catalytic activity, O-methyltransferase activity, methyltransferase activity, S-adenosylmethionine-dependent methyltransferase activity

Protein: probable phenazine-specific methyltransferase probable O-methyltransferase (phzM, PA4209)